Relations of Homo sapiens MIR4302 in Comparative Toxicogenomics Database, through Pathway Commons

MIR4302 is affected by paracetamol [PMID 25092309].